Caption: IP3Rs interact locally with mitochondria. A: electron microscopy image illustrating multiple mitochondria ensheathed by the SR network in a tracheal SMC. Scale bar = 200 nm. Reproduced from Dai et al. () by copyright permission (2011) from Elsevier. B: signaling pathways by which IP3Rs regulate mitochondrial Ca2+ concentration ([Ca2+]mito), mitochondrial reactive oxygen species (ROS) generation, NF-κB activity, and CaV1.2 channel gene expression in arterial SMCs. IP3R-mediated SR Ca2+ release activates NF-κB both by elevating mitochondrial ROS and via a secondary mitochondria-independent pathway, leading to CaV1.2 gene expression. ETC, mitochondrial electron transport chain.
Paper: Inositol trisphosphate receptors in smooth muscle cells. Damodaran Narayanan, et al. Am J Physiol Heart Circ Physiol. 2012 Jun 1;302(11):H2190-H2210. PMC3378287, F4
Pathway figure: IP3Rs interact locally with mitochondria
